MNXR175013: xenobiotic-transporting ATPase

Reaction: H(+) (MNXM1) [side 1] + ADP (MNXM40333) [side 1] + enterocin (MNXM737610) [side 2] + phosphate (MNXM9) [side 1] = ATP (MNXM3) [side 1] + enterocin (MNXM737610) [side 1] + H2O (WATER) [side 1]
Mass and charge balanced. Transport between compartments.
Compounds:
- H(+) (MNXM1; mnx:PROTON), H, charge 1, SMILES [H+]
- ADP (MNXM40333; chebi:456216), C10H12N5O10P2, charge -3, SMILES NC1=NC=NC2=C1N=CN2[C@@H]1O[C@H](COP(=O)([O-])OP(=O)([O-])[O-])[C@@H](O)[C@H]1O
- enterocin (MNXM737610; seedM:cpd23352), C22H20O10, charge 0, SMILES COC1=CC(=O)OC([C@H]2[C@@]3(O)C(O)[C@H]4C[C@]2(O)[C@](O)(C(=O)O4)[C@H]3C(=O)C2=CC=CC=C2)=C1
- phosphate (MNXM9; chebi:43474), HO4P, charge -2, SMILES [H]OP(=O)([O-])[O-]
- ATP (MNXM3; chebi:30616), C10H12N5O13P3, charge -4, SMILES NC1=NC=NC2=C1N=CN2[C@@H]1O[C@H](COP(=O)([O-])OP(=O)([O-])OP(=O)([O-])[O-])[C@@H](O)[C@H]1O
- H2O (WATER; mnx:WATER), H2O, charge 0, SMILES [H]O[H]
EC numbers: 3.6.3.44 (Transferred entry: 7.6.2.2)

The same reaction in each source database:
- ModelSEED rxn18710 (xenobiotic-transporting ATPase; 3.6.3.44-RXN.ce.metaexp.CPD-12319_CPD-12319; ATP phosphohydrolase (steroid-exporting); ATP phosphohydrolase (xenobiotic-exporting); MDR protein; P-glycoprotein; PDR protein; multidrug-resistance protein; pleiotropic-drug-resistance protein; steroid-transporting ATPase): H2O [inside] + ATP [inside] + enterocin [inside] = ADP [inside] + Phosphate [inside] + H+ [inside] + enterocin [outside]
